Protein: Relb (Relb proto-oncogene, NFKB subunit)
Organism: Mus musculus
Source: PhosphoSitePlus regulatory sites
Protein type: Transcription factor
UniProt: Q04863

Modified sites with a known effect (8):
- T84 phosphorylation: AAPPPPAtPSWSCTL | domain RelB_leu_zip | function: protein degradation | PMID 11781828
- K273 ubiquitylation: LSEPVYDkKSTNTSE | domain RHD_DNA_bind | process: transcription, induced | PMID 18620544
- K274 ubiquitylation: SEPVYDKkSTNTSEL | process: transcription, induced | PMID 18620544
- K305 ubiquitylation: ELYLLCDkVQKEDIS | domain RHD_dimer | process: transcription, induced | PMID 18620544
- K308 ubiquitylation: LLCDKVQkEDISVVF | domain RHD_dimer | process: transcription, induced | PMID 18620544
- S368 phosphorylation: RLTDGVCsEPLPFTY | domain RHD_dimer | function: molecular association, regulation | process: transcription, altered | protein binding: NFkB-p105 (induced); NFkB-p100 (induced) | PMID 12874295
- S451 phosphorylation: DFFPASIsLPGLEPP | domain RelB_transactiv | function: molecular association, regulation | process: transcription, inhibited | protein binding: IkB-alpha (disrupted) | other binding: DNA (induced) | note: inhibits removal of RelB from cytokine promoters by IkB-alpha | PMID 30957303
- S552 phosphorylation: AFGGGLLsPGPEAT_ | domain RelB_transactiv | function: protein degradation | PMID 11781828
